Zbed3 (MGI:MGI:1919364)
Organism: Mus musculus
Type: Gene Ontology causal activity model

Annotated activities:
- Zbed3 acts causally upstream of or within protein stabilization (input Ctnnb1) [direct assay: PMID 19141611]
- Zbed3 acts causally upstream of or within positive regulation of canonical Wnt signaling pathway [direct assay: PMID 19141611]
- Zbed3 acts causally upstream of or within negative regulation of protein phosphorylation [genetic interaction: PMID 19141611]
- Zbed3 has protein binding; input Axin1 [physical interaction: PMID 19141611]
Other statements:
- Zbed3 (located in cytosol) [direct assay: PMID 19141611]